varespladib
Dendroaspis polylepis, Comparative Toxicogenomics Database, MeSH C117948

Effects on cell and tissue processes:
- varespladib results in decreased phospholipase A2 activity (PMID 27571102)
